Regulated entity: Hexosamine_biosynthesis
Type: phenotype
Organism: Homo sapiens
Identifier: SIGNOR-PH194

Curated causal relations that act on it:
- GFPT1 (Glutamine--fructose-6-phosphate aminotransferase [isomerizing] 1) up-regulates Hexosamine_biosynthesis (phenotype) (indirect).
  Evidence (PMID 21310273; Homo sapiens): GFPT1 is the key enzyme of the hexosamine pathway yielding the amino sugar UDP-N-acetylglucosamine, an essential substrate for protein glycosylation.